Pkd1 (MGI:MGI:97603)
GO-CAM causal activity model. Organism: Mus musculus.

Annotated activities:
- Pkd1 has calcium channel activity [author statement supported by traceable reference: PMID 12007403]
- Pkd1 acts causally upstream of or within regulation of proteasomal protein catabolic process [mutant phenotype, sequence orthology: GO_REF:0000008, PMID 23001567]
- Pkd1 acts causally upstream of or within blood vessel development (occurs in cardiovascular system) [mutant phenotype: PMID 10677526]
- Pkd1 acts causally upstream of or within calcium ion transport [mutant phenotype: PMID 12514735]
- Pkd1 acts causally upstream of or within detection of mechanical stimulus (occurs in epithelial cell; occurs in metanephros) [direct assay: PMID 15545994]
- Pkd1 acts causally upstream of or within kidney development (results in development of urinary system) [mutant phenotype: PMID 21518438]
- Pkd1 acts causally upstream of or within regulation of cell cycle [direct assay: PMID 12007403]
- Pkd1 acts causally upstream of or within regulation of mitotic spindle organization [mutant phenotype: PMID 21685914]
- Pkd1 acts causally upstream of or within establishment of cell polarity (occurs in endothelial cell of lymphatic vessel) [mutant phenotype: PMID 24767999]
- Pkd1 acts causally upstream of or within cell-cell adhesion [mutant phenotype: PMID 10677526]
- Pkd1 acts causally upstream of or within branching involved in lymph vessel morphogenesis [sequence orthology: GO_REF:0000008]
- Pkd1 acts causally upstream of or within cell surface receptor signaling pathway via JAK-STAT [direct assay: PMID 12007403]
- Pkd1 acts causally upstream of or within lymph vessel morphogenesis [mutant phenotype: PMID 24767999]
- Pkd1 acts causally upstream of or within cartilage condensation [mutant phenotype: PMID 11593033]
- Pkd1 acts causally upstream of or within regulation of cell adhesion [mutant phenotype: PMID 24767999]
- Pkd1 acts causally upstream of or within heart development [mutant phenotype: PMID 11593033, PMID 25807483]
- Pkd1 acts causally upstream of or within kidney development [genetic interaction, mutant phenotype: PMID 21685914, PMID 27002738]
- Pkd1 acts causally upstream of or within liver development [genetic interaction: PMID 21685914]
- Pkd1 acts causally upstream of or within in utero embryonic development [genetic interaction, mutant phenotype: PMID 16282979]
- Pkd1 acts causally upstream of or within response to fluid shear stress (occurs in endothelial cell; occurs in aorta) [mutant phenotype: PMID 18285569]
- Pkd1 acts causally upstream of or within detection of mechanical stimulus [mutant phenotype: PMID 12514735]
- Pkd1 has monoatomic cation channel activity [physical interaction: PMID 15548533]
- Pkd1 has protein binding; input Pkd2 [physical interaction: PMID 11901144, PMID 12007403]
- Pkd1 has protein binding; input Pkd2l1 [physical interaction: PMID 15548533]
Other statements:
- Pkd1 (located in cilium (part of endothelial cell; part of aorta)) [direct assay: PMID 18285569]
- Pkd1 (located in cilium (part of epithelial cell; part of metanephros)) [direct assay: PMID 12514735]
- Pkd1 (located in cilium) [sequence orthology: PMID 28154160]
- Pkd1 (located in motile cilium (part of epithelial layer of oviduct; part of granulosa cell)) [direct assay: PMID 15858826]
- Pkd1 (located in motile cilium (part of granulosa cell; part of ovary)) [direct assay: PMID 15858826]
- Pkd1 (located in nucleus (part of metanephros; part of epithelial cell)) [direct assay: PMID 15545994]
- Pkd1 (located in nucleus (part of metanephros; part of mesenchymal stem cell)) [direct assay: PMID 15545994]
- Pkd1 (located in plasma membrane) [physical interaction: PMID 15548533]
- Pkd1 (located in plasma membrane) [sequence orthology: GO_REF:0000008]
- Pkd1 (part of polycystin complex) [direct assay: PMID 11901144]